Reaction: NADH + H+ + Acetate + 4-Hydroxybenzoate <-> NAD+ + 2 H2O + 4-Coumarate (SABIO-RK)